# vit-2
Organism: Caenorhabditis elegans
Protein name: Vitellogenin-2

Receptors in cell-cell communication lists:
- rme-2: listed by Armingol 2022; Receptor-Mediated-Endocytosis; secreted; rme-2 ligand to LDL receptor; literature supported